Pathway figure: Design and proposed mechanism of the diffusive N-cadherin functionalized hydrogel system for neural regeneration
Paper: Hydrogel with cell-cell adhesion cues enhances neural regeneration. Xiaoxuan Tang, et al. Nat Commun. 2026;17(NA). PMC12960832, F1
Automatic matches of the figure's words to Homo sapiens gene names (unchecked): SMAD2, SMAD3, MTOR, SMAD4, CDH2, BAX, BCL2

Caption: Lipid bilayer containing N-cadherin was introduced to methacrylated silk fibroin hydrogel (SFMA) through photo-crosslinking and self-assembling to obtain a diffusive N-cadherin functionalized hydrogel system (above). This hydrogel system successfully provided cell-cell adhesion cues to enhance the formation of an active neural network through Thrombospondin-1 (THBS-1) mediated neural communication and activation of TGF-β/Smad pathway (middle). Furthermore, this hydrogel system promisingly promoted neurological function recovery in rats following traumatic brain injury (below)
